# Volanesorsen (USAN/INN)
KEGG drug D11648
Also called: Waylivra (TN)

## Properties
- Formula: C230H320N63O125P19S19
- Exact mass: 7160.0328
- Mol weight: 7165.13
- Type: Nucleotide Antisense oligonucleotide
- Sequence: DNA, d(P-thio) ([2′-O-(2-methoxyethyl) ]rA-[2′-O-(2-methoxyethyl) ]rG-[2′-O-(2-methoxyethyl) ]m5rC-[2′-O-(2-methoxyethyl) ]m5rU-[2′-O-(2-methoxyethyl) ]m5rU-m5C-T-T-G-T-m5C-m5C-A-G-m5C-[2′-O-(2-methoxyethyl) ]m5rU-[2′-O-(2-methoxyethyl) ]m5rU-[2′-O-(2-methoxyethyl) ]m5rU-[2′-O-(2-methoxyethyl) ]rA-[2′-O-(2-methoxyethyl) ]m5rU)

## Efficacy
- Antihyperlipidemic, Apolipoprotein C3 inhibitor

## Targets
- APOC3

## Pathways of the targets
- PPAR signaling pathway (hsa03320)
- Cholesterol metabolism (hsa04979)

## Classification
- Anatomical Therapeutic Chemical (ATC) classification > C CARDIOVASCULAR SYSTEM > C10 LIPID MODIFYING AGENTS > C10A LIPID MODIFYING AGENTS, PLAIN > C10AX Other lipid modifying agents > C10AX18 Volanesorsen
- Target-based classification of drugs > Not elsewhere classified > Organismal systems > Digestive system > APOC3

## Comment
- Treatment of familial chylomicronemia syndrome
- ATC code: C10AX18
- Chemical structure group: DG03070

## Cross-references
- CAS: 915430-78-3
- PubChem: 405226515
